Reaction: sn-glycero-3-phosphoethanolamine (MNXM1106081) + H2O (WATER) = H(+) (MNXM1) + ethanolamine (MNXM218) + sn-glycerol 3-phosphate (MNXM66)
Mass and charge balanced.

The same reaction in each source database:
- SABIO-RK: H2O + sn-Glycero 3-phosphoethanolamine = sn-Glycerol 3-phosphate + Ethanolamine
- VMH: Water + Sn-Glycerol-3-Pe => h + Ethanolamine + Glycerol 3-phosphate

Names: glycerophosphocholine phosphodiesterase; glycerophosphodiester phosphodiesterase
EC numbers: 3.1.4.2 (glycerophosphocholine phosphodiesterase); 3.1.4.46 (glycerophosphodiester phosphodiesterase)
Source identifiers: SABIO-RK 397, VMH HMR_0646
MetaNetX MNXR145116
